Regulon: Zur regulon
Species: Oceanicola granulosus HTCC2516
Database: RegPrecise 3
Biological process: Zinc homeostasis
Effector: Zinc ion, (Zn2+)
Regulator family: FUR
Regulator locus tag: OG2516_06067
Regulog: Zur - Rhodobacterales
Regulator type: Transcription factor
Regulation mode: repressor
Size: 4 genes in 2 operons
Method: comparative genomics reconstruction; positions are relative to the first gene's start codon

Regulated operons:
- zur-znuC-znuB. Site: GAGATGTTATAACGTAACAACCC at -35 (score 5.7). Genes: zur (OG2516_06067): Zinc uptake regulation protein Zur; znuC (OG2516_06062): Zinc ABC transporter, ATP-binding protein ZnuC; znuB (OG2516_06057): Zinc ABC transporter, inner membrane permease protein ZnuB.
- znuA. Site: GGGTTGTTACGTTATAACATCTC at -63 (score 5.1). Genes: znuA (OG2516_06072): Zinc ABC transporter, periplasmic-binding protein ZnuA.
